Calcium movement into the mammary gland regulates maternal calcium homeostasis during lactation
TRIENNIAL LACTATION SYMPOSIUM/BOLFA: Serotonin and the regulation of calcium transport in dairy cows. L. L. Hernandez. J Anim Sci. 2017 Dec;95(12):5711-5719. PMC6292306, F1

Calcium movement into the mammary gland regulates maternal calcium homeostasis during lactation. Calcium flux into the mammary gland through the calcium release-activated calcium channel protein 1 (ORAI1) channel increases during lactation to support milk synthesis. Calcium is primarily exported out of the mammary gland in 2 ways: 1) 60% is actively pumped out via the plasma membrane calcium ATPase 2 (PMCA2) transporter on the apical membrane and 2) 40% is bound to milk proteins, primarily casein. Calcium concentrations are sensed by the calcium sensing receptor (CaSR) on the basolateral side of the mammary epithelium. Calcium enters the golgi apparatus through calcium-transporting ATPase type 2C member (SPCA2). Calcium is also stored in the endoplasmic reticulum and is taken up by sarco/endoplasmic reticulum calcium-ATPase (SERCA). As milk calcium concentrations increase and maternal blood calcium concentrations decrease, synthesis and secretion of PTHrP by the mammary epithelium increases. Then, parathyroid hormone related-protein (PTHrP) will bind to the parathyroid hormone 1 receptor (PTH1R) on the osteoblast (OB) cells. This, in turn, increases osteoclast (OC) differentiation and activity and subsequently increases calcium resorption in bone. This occurs through the production of receptor activated nuclear factor kappa B ligand (RANKL) by the OB, which binds to its receptor, receptor activated nuclear factor kappa B (RANK) on the OC. This pathway allows maternal calcium homeostasis to be restored.

Candidate Homo sapiens genes, from OCR of the figure and alias matching: CASR, ORAI1, PTH1R
